A drug

## Properties
* Source: Paeonia lactiflora
* Component: Paeoniflorin, Paeoniflorigenone, Benzoic acid, Gallotannin, Paeonilactone A, Paeonilactone B, Paeonilactone C, Albiflorin, Oxypaeoniflorin

## Efficacy
* Analgesic, Antispasmodic, Astringent

The drug described above: Peony root (JP19)
KEGG drug D06739
Also called: Powdered peony root (JP19)

## Classification
* Therapeutic category of drugs in Japan > 5  Crude drugs and Chinese medicine formulations > 51  Crude drugs > 510  Crude drugs > 5100  Crude drugs
* Classification of Japanese OTC drugs > Agents for nervous and sensory systems > 01 Cold remedy (oral use)
* Classification of Japanese OTC drugs > Agents for nervous and sensory systems > 03 Antipyretic analgesic agents
* Classification of Japanese OTC drugs > Drugs for women > 49 Drugs for women's health
* Risk category of Japanese OTC drugs > Third-class OTC drugs > Crude drugs > Peony root
* Traditional Chinese Medicine in Japan > Crude drugs > Drugs for blood > Drugs for replenishing blood
* Traditional Chinese Medicine in Japan > Crude drugs > Drugs for pus discharge > Drugs for pus discharge
* Crude drugs > Dicot plants: others > Paeoniaceae (peony family)
* Drugs listed in the Japanese Pharmacopoeia > Crude drugs

## Comment
* Paeoniaceae (peony family) Peony root
* Major component: Paeoniflorin
* Therapeutic category: 5100
* Product: D06739<JP>

## Cross-references
* PubChem: 47208390
